# 2-iminobutanoate aminohydrolase
KEGG reaction R11098

Equation:
2-Iminobutanoate + H2O <=> 2-Oxobutanoate + Ammonia

Compounds:
* H2O (C00001, H2O)
* Ammonia (C00014, NH3)
* 2-Oxobutanoate (C00109, C4H6O3)
* 2-Iminobutanoate (C20905, C4H7NO2)

Substrate-product pairs:
* 2-Oxobutanoate / 2-Iminobutanoate (RC03275)

Enzymes:
* 2-iminobutanoate/2-iminopropanoate deaminase (EC 3.5.99.10)
* threonine ammonia-lyase (EC 4.3.1.19)

Orthologs:
* 2-iminobutanoate/2-iminopropanoate deaminase (ridA, tdcF, K09022): human RIDA; Arabidopsis AT3G20390; E. coli tdcF, ridA

Comment:
* spontaneous
* following after R11101
* This reaction is accelerated by enzyme ec 3.5.99.10.

Cross-references:
* RHEA: 39978
